A glycan

[Properties]
* Mass: 1803.6
* Composition: (Gal)3 (GlcNAc)4 (Man)3

Name of this glycan: (Gal)3 (GlcNAc)4 (Man)3
KEGG glycan G04567

[Cross-references]
* CCSD
* GlyTouCan: G88573VH
* JCGGDB: JCGG-STR011047
